Organism: Vibrio atlanticus (strain LGP32) (Vibrio splendidus (strain Mel32))

Sub-pathway: (R)-lactate from methylglyoxal
Step 2 of 2: Hydroxyacylglutathione hydrolase, gene gloB (VS_2329), UniProt B7VIP5, EC 3.1.2.6
  an S-(2-hydroxyacyl)glutathione + H2O = a 2-hydroxy carboxylate + glutathione + H(+) [RHEA:21864]
  Cofactors: Zn(2+)
  Evidence for the pathway: by sequence model

Pathway: methylglyoxal degradation (secondary metabolite metabolism) in Vibrio atlanticus (strain LGP32) (Vibrio splendidus (strain Mel32)).
